Reaction: TG(18:1(11Z)/18:1(9Z)/18:1(11Z)) (MNXM135915) + CoA (MNXM727276) = 1,2-Diacyl-sn-glycerol (1-(11Z)-octadecenoyl,2-(9Z)-octadecenoyl, 18:1(11Z)/18:1(9Z)) (MNXM145566) + (11Z)-octadecenoyl-coa (MNXM728523)
Not balanced or not checked.

The same reaction in each source database:
- BiGG: Coenzyme A + Triacylglycerol (18:1(11Z)/18:1(9Z)/18:1(11Z)) = 1,2-Diacyl-sn-glycerol (1-(11Z)-octadecenoyl,2-(9Z)-octadecenoyl, 18:1(11Z)/18:1(9Z)) + (11Z)-octadecenoyl-coa

Names: Acyl-CoA: diacylglycerol acyltransferase (18:1(11Z))

Source identifiers: BiGG ACOADAGAT18111Z1819Z18111Z
MetaNetX MNXR138007
